# Relaxin-2
KEGG compound C16122

[Properties]
* Sequence: (A chain) Glp Leu Tyr Ser Ala Leu Ala Asn Lys Cys Cys His Val Gly Cys Thr Lys Arg Ser Leu Ala Arg Phe Cys (Disulfide bridge: 10-15) (B chain) Asp Ser Trp Met Glu Glu Val Ile Lys Leu Cys Gly Arg Glu Leu Val Arg Ala Gln Ile Ala Ile Cys Gly Met Ser Thr Trp Ser (Disulfide bridge: A11-B11; A24-B23)
* Type: Peptide
* Organism: Homo sapiens

[Classification]
* Bioactive peptides > Pancreatic peptides > Relaxin

[Cross-references]
* PubChem: 47205432
* ChEBI: 80334
